Pathway figure: Sirtuin family members in chronic obstructive pulmonary disease
Paper: Roles of sirtuin family members in chronic obstructive pulmonary disease. Xi-Yue Zhang, et al. Respir Res. 2022;23:66. PMC8939123, F1
Automatic matches of the figure's words to Homo sapiens gene names (unchecked): CTNNB1, SIRT6, SIRT2, SIRT7, PGC, MIR34A, NLRP3, STAT3, SIRT4

Caption: Members of the sirtuin family are involved in the regulation of COPD. Briefly, SIRT1, SIRT2, SIRT6, and SIRT7 are localized in the nucleus. SIRT1, SIRT2 and SIRT6 inhibit the NF-κB signaling pathway to improve inflammatory response, SIRT1 and SIRT6 inhibit the TGF-β1 signaling pathway to alleviate EMT. SIRT1 can also regulate autophagy through the PI3K/mTOR signaling pathway. SIRT3, SIRT4, and SIRT5 are located in the cytoplasm. SIRT3 and SIRT1 improve oxidative stress response by interacting with PGC-1α, SIRT4 inhibits IκBα to improve pulmonary endothelial dysfunction, and SIRT5 and SIRT1 promote FOXO3a deacetylation to regulate apoptosis and autophagy
